domiphen
Homo sapiens, Comparative Toxicogenomics Database, MeSH C007556

Domiphen results in decreased activity of protein:
- KCNA3, KCNH2 (PMID 21362439)

Interactions in context:
- CDH13 gene SNP affects the susceptibility to domiphen (PMID 25622337)
- DNER gene SNP affects the susceptibility to domiphen (PMID 25622337)
- [domiphen results in decreased activity of KCNA3 protein] which results in decreased import of Thallium (PMID 21362439)
- [domiphen results in decreased activity of KCNH2 protein] which results in decreased import of Thallium (PMID 21362439)
- SLC28A3 gene SNP affects the susceptibility to domiphen (PMID 25622337)
- SNRPN gene SNP affects the susceptibility to domiphen (PMID 25622337)

Effects on cell and tissue processes:
- domiphen results in increased negative regulation of cardiac muscle cell contraction, in Induced Pluripotent Stem Cells, Myocytes, Cardiac (PMID 34592322)
- domiphen results in increased negative regulation of membrane repolarization during cardiac muscle cell action potential, in Induced Pluripotent Stem Cells, Myocytes, Cardiac (PMID 34592322)
